Kif1c (MGI:MGI:1098260)
Organism: Mus musculus
Type: Gene Ontology causal activity model

Annotated activities:
- Kif1c acts causally upstream of or within retrograde vesicle-mediated transport, Golgi to endoplasmic reticulum [PMID 11784862]
Other statements:
- Kif1c (located in Golgi apparatus) [PMID 11784862]